Type: chemical
Organism: Homo sapiens

Targets:
[this chemical] down-regulates PDPK1 by chemical inhibition. Other

Regulator: N-[3-[[5-bromo-4-[2-(1H-imidazol-5-yl)ethylamino]-2-pyrimidinyl]amino]phenyl]-1-pyrrolidinecarboxamide
Identifier: CHEBI:91357